# DUSP10
Organism: Homo sapiens
Identifier: Q9Y6W6
Protein name: Dual specificity protein phosphatase 10

Regulation collected from pathway and interaction resources:
- MAPK14 (Mitogen-activated protein kinase 14) acts on DUSP10 [HINT, HPRD, InnateDB, Lit-BM-17, PhosphoPoint, SPIKE; PMID 10391943, 11359773, 10597297, 11157753, 20936779]
- MAPK8 (Mitogen-activated protein kinase 8) acts on DUSP10 [ELM, HINT, HPRD, HuRI, InnateDB, PhosphoPoint; PMID 26538579, 10391943, 16166642, 10597297]
- MAPK10 (Mitogen-activated protein kinase 10) acts on DUSP10 [HPRD, InnateDB, PhosphoPoint; PMID 11359773]
- MAPK11 (Mitogen-activated protein kinase 11) acts on DUSP10 [HPRD, InnateDB, PhosphoPoint; PMID 11359773]
- MAPK3 (Mitogen-activated protein kinase 3) acts on DUSP10 [HPRD, PhosphoPoint; PMID 10597297]
- MTOR (Serine/threonine-protein kinase mTOR) acts on DUSP10 [PhosphoSite, iPTMnet; PMID 25568665]
- Signalling regulators without a cited paper, each activates DUSP10: ATF2 [Wang]
- Signalling regulators without a cited paper, each acts on DUSP10: TGFBR1 [PhosphoPoint]
- AR (Androgen receptor) regulates transcription of DUSP10 [HTRIdb; PMID 20610535]
- ATF2 (Cyclic AMP-dependent transcription factor ATF-2) induces transcription of DUSP10 [GEREDB, HOCOMOCO, ReMap, TRRUST, DoRothEA confidence B; PMID 17681939]
- FOXP3 (Forkhead box protein P3) regulates transcription of DUSP10 [HTRIdb; PMID 20554955]
- hsa-miR-21 targets the mRNA of DUSP10 [miRTarBase; PMID 22387553]
- hsa-miR-363-3p targets the mRNA of DUSP10 [miRTarBase; PMID 33208005]
- hsa-miR-92a-3p targets the mRNA of DUSP10 [miRTarBase; PMID 24332650]
- Phosphorylation at Ser224 by MTOR [PhosphoSite]
- Phosphorylation at Ser230 by MTOR [PhosphoSite]

Intercellular roles and location: intracellular
SignaLink pathways: Receptor tyrosine kinase